Organism: Chlorobium luteolum (strain DSM 273 / BCRC 81028 / 2530) (Pelodictyon luteolum)

Sub-pathway: L-histidine from 5-phospho-alpha-D-ribose 1-diphosphate
Step 1 of 9: ATP phosphoribosyltransferase, gene hisG (Plut_0241), UniProt Q3B6A2, EC 2.4.2.17
  1-(5-phospho-beta-D-ribosyl)-ATP + diphosphate = 5-phospho-alpha-D-ribose 1-diphosphate + ATP [RHEA:18473]
  Cofactors: Mg(2+)
  Regulation: Feedback inhibited by histidine.
  Location: Cytoplasm
  Function: Catalyzes the condensation of ATP and 5-phosphoribose 1-diphosphate to form N'-(5'-phosphoribosyl)-ATP (PR-ATP). Has a crucial role in the pathway because the rate of histidine biosynthesis seems to be controlled primarily by regulation of HisG enzymatic activity.
  Evidence for the pathway: by sequence model
Step 3 of 9: Phosphoribosyl-AMP cyclohydrolase, gene hisI (Plut_1696), UniProt Q3B281, EC 3.5.4.19
  1-(5-phospho-beta-D-ribosyl)-5'-AMP + H2O = 1-(5-phospho-beta-D-ribosyl)-5-[(5-phospho-beta-D-ribosylamino)methylideneamino]imidazole-4-carboxamide [RHEA:20049]
  Cofactors: Mg(2+), Zn(2+)
  Location: Cytoplasm
  Function: Catalyzes the hydrolysis of the adenine ring of phosphoribosyl-AMP.
  Evidence for the pathway: by sequence model
Step 4 of 9: 1-(5-phosphoribosyl)-5-[(5-phosphoribosylamino)methylideneamino] imidazole-4-carboxamide isomerase, gene hisA (Plut_1690), UniProt Q3B287, EC 5.3.1.16
  1-(5-phospho-beta-D-ribosyl)-5-[(5-phospho-beta-D-ribosylamino)methylideneamino]imidazole-4-carboxamide = 5-[(5-phospho-1-deoxy-D-ribulos-1-ylimino)methylamino]-1-(5-phospho-beta-D-ribosyl)imidazole-4-carboxamide [RHEA:15469]
  Location: Cytoplasm
  Evidence for the pathway: by sequence model
Step 5 of 9: Imidazole glycerol phosphate synthase subunit HisF, gene hisF (Plut_1518), UniProt Q3B2Q6, EC 4.3.2.10
  5-[(5-phospho-1-deoxy-D-ribulos-1-ylimino)methylamino]-1-(5-phospho-beta-D-ribosyl)imidazole-4-carboxamide + L-glutamine = D-erythro-1-(imidazol-4-yl)glycerol 3-phosphate + 5-amino-1-(5-phospho-beta-D-ribosyl)imidazole-4-carboxamide + L-glutamate + H(+) [RHEA:24793]
  Location: Cytoplasm
  Function: IGPS catalyzes the conversion of PRFAR and glutamine to IGP, AICAR and glutamate. The HisF subunit catalyzes the cyclization activity that produces IGP and AICAR from PRFAR using the ammonia provided by the HisH subunit.
  Evidence for the pathway: by sequence model
Step 5 of 9: Imidazole glycerol phosphate synthase subunit HisH, gene hisH (Plut_1691), UniProt Q3B286, EC 4.3.2.10, 3.5.1.2
  5-[(5-phospho-1-deoxy-D-ribulos-1-ylimino)methylamino]-1-(5-phospho-beta-D-ribosyl)imidazole-4-carboxamide + L-glutamine = D-erythro-1-(imidazol-4-yl)glycerol 3-phosphate + 5-amino-1-(5-phospho-beta-D-ribosyl)imidazole-4-carboxamide + L-glutamate + H(+) [RHEA:24793]
  L-glutamine + H2O = L-glutamate + NH4(+) [RHEA:15889]
  Location: Cytoplasm
  Evidence for the pathway: by sequence model
Step 6 of 9: Imidazoleglycerol-phosphate dehydratase, gene hisB (Plut_0718), UniProt Q3B4Y6, EC 4.2.1.19
  D-erythro-1-(imidazol-4-yl)glycerol 3-phosphate = 3-(imidazol-4-yl)-2-oxopropyl phosphate + H2O [RHEA:11040]
  Location: Cytoplasm
  Evidence for the pathway: by sequence model
Step 7 of 9: Histidinol-phosphate aminotransferase, gene hisC (Plut_1206), UniProt Q3B3L3, EC 2.6.1.9
  L-histidinol phosphate + 2-oxoglutarate = 3-(imidazol-4-yl)-2-oxopropyl phosphate + L-glutamate [RHEA:23744]
  Cofactors: pyridoxal 5'-phosphate
  Evidence for the pathway: by sequence model
Step 9 of 9: Histidinol dehydrogenase, gene hisD (Plut_0554), UniProt Q3B5E3, EC 1.1.1.23
  L-histidinol + 2 NAD(+) + H2O = L-histidine + 2 NADH + 3 H(+) [RHEA:20641]
  Cofactors: Zn(2+)
  Function: Catalyzes the sequential NAD-dependent oxidations of L-histidinol to L-histidinaldehyde and then to L-histidine.
  Evidence for the pathway: by sequence model

Pathway: L-histidine biosynthesis (amino-acid biosynthesis) in Chlorobium luteolum (strain DSM 273 / BCRC 81028 / 2530) (Pelodictyon luteolum).
